MNXR184111: (S)-canadine synthase

Reaction: (S)-tetrahydrocolumbamine + Reduced flavin + O2 = (S)-canadine + Flavin + 2 H2O
Not balanced or not checked.
Compounds:
- (S)-tetrahydrocolumbamine (MNXM1303; chebi:17772), C20H23NO4, charge 0, SMILES COC1=CC2=C(C=C1O)[C@@H]1CC3=C(CN1CC2)C(OC)=C(OC)C=C3
- Reduced flavin (MNXM728242; seedM:cpd21035), C12H11N4O2*, charge 0, SMILES [*]N1C2=CC(C)=C(C)C=C2NC2C(=O)NC(=O)N=C21
- O2 (MNXM735438; chebi:15379), O2, charge 0, SMILES O=O
- (S)-canadine (MNXM1610; chebi:16592), C20H21NO4, charge 0, SMILES COC1=CC=C2C[C@H]3C4=CC5=C(C=C4CCN3CC2=C1OC)OCO5
- Flavin (MNXM729101; seedM:cpd11630), C12H9N4O2*, charge 0, SMILES [*]N1C2=CC(C)=C(C)C=C2N=C2C(=O)NC(=O)N=C21
- H2O (WATER; mnx:WATER), H2O, charge 0, SMILES [H]O[H]
EC numbers: 1.14.19.68 ((S)-canadine synthase)

The same reaction in each source database:
- ModelSEED rxn41547: O2 + Isocorypalmine + Reduced flavin = 2 H2O + H+ + (S)-Canadine + Flavin
